Possible Homo sapiens genes, matched automatically to the figure's text: MTOR, TLR4, MYD88, FOXP3, GATA3, TGFA

Caption: Signals from the gut microbiota lead to the differentiation of T cells into various subtypes. Many of these signals are mediated through epithelial cells or DCs. The gut microbiota promotes Treg generation through the presentation of antigens by goblet cells and CD103+ DCs, along with the secretion of high levels of TGF-β and IL-2. CD11c+ DCs detect gut microbiota and secrete TGF-β and IL-6, which drive Th17 polarization, leading to the secretion of TNF-α and IL-22. The gut microbiota also initiates TFR cell differentiation through mTOR-mediated activation of the TCF-1-Bcl-6 axis. Furthermore, the microbiota regulates the expression of microRNAs, which in turn regulates TFR cell differentiation and function. In AIH, elevated levels of LPS inhibit TFR cells and activate TFH cells via the TLR4/MyD88 signaling pathway, promoting the production of high-affinity antibodies by secreting IL-4 and IL-21. Gut microbiota is phagocytosed by DCs or stimulates them to release pro-inflammatory cytokines like IL-6 and TNF, leading to Th1 polarization. DCs produce IL-4 and TGF-β to facilitate Th2 cell differentiation. Th2 cells release cytokines such as IL-4, IL-5, and IL-13, which are associated with AIH. DC, dendritic cell; Treg, regulatory T cell; TGF-β, transforming growth factor-β; IL, interleukin; Th17, T helper 17; Th1, T helper 1; Th2, T helper 2; TFH, follicular helper T; TFR, follicular regulatory T; mTOR, mammalian target of rapamycin; TCF-1, T-cell-specific transcription factor 1; Bcl-6, B-cell lymphoma 6; LPS, lipopolysaccharide; CTLA-4, cytotoxic T-lymphocyte-associated protein 4; TLR4, toll-like receptor 4; MyD88, myeloid differentiation primary response gene 88
Paper: Interacting roles of gut microbiota and T cells in the development of autoimmune hepatitis. Qingwei Wu, et al. Front Immunol. 2025;16(NA). PMC12146343, F2
Pathway figure: Signals from the gut microbiota lead to the differentiation of T cells into various subtypes
